Caption: Proposed biosynthetic pathway for drimane sesquiterpenoids isolated from Aspergillus calidoustus. Gray color represents an as yet unidentified Aspergillus calidoustus endogenous enzyme. Boxed compounds are shunt products isolated from the ΔdrtF mutant strain.
Paper: Biosynthesis of Fungal Drimane‐Type Sesquiterpene Esters. Ying Huang, et al. Angew Chem Int Ed Engl. 2021 Oct 25;60(44):23763-23770. PMC8596746, S1
Pathway figure: Biosynthesis of Fungal Drimane‐Type Sesquiterpene Esters
